MNXR119362: syn-stemod-13(17)-ene monooxygnease

Reaction: 9beta-stemod-13(17)-en-19-ol + an oxidized flavin + H2O = stemod-13(17)-ene + a reduced flavin + O2
Not balanced or not checked.
Compounds:
- 9beta-stemod-13(17)-en-19-ol (MNXM147892; metacycM:CPD-16679), C20H32O, charge 0, SMILES C=C1CC[C@@]23C[C@@H]1C[C@@H]2CC[C@H]1[C@@](C)(CO)CCC[C@@]13C
- an oxidized flavin (MNXM729100; chebi:60531), C12H8N4O2*, charge -1, SMILES [*]N1C2=CC(C)=C(C)C=C2N=C2C(=O)[N-]C(=O)N=C21
- H2O (WATER; mnx:WATER), H2O, charge 0, SMILES [H]O[H]
- stemod-13(17)-ene (MNXM4830; chebi:50068), C20H32, charge 0, SMILES C=C1CC[C@@]23C[C@@H]1C[C@@H]2CC[C@H]1C(C)(C)CCC[C@@]13C
- a reduced flavin (MNXM728238; chebi:62787), C12H11N4O2*, charge 0, SMILES [*]N1C2=CC(C)=C(C)C=C2NC2=C1NC(=O)NC2=O
- O2 (MNXM735438; chebi:15379), O2, charge 0, SMILES O=O

The same reaction in each source database:
- MetaCyc RXN-15438 (syn-stemod-13(17)-ene monooxygnease): 9beta-stemod-13(17)-ene + a reduced [NADPH-hemoprotein reductase] + dioxygen => 9beta-stemod-13(17)-en-19-ol + an oxidized [NADPH-hemoprotein reductase] + H2O
